Digalactosyldiacylglycerol (1-(9Z,12Z)-octadecadienoyl,2-(7Z)-hexadecenoyl, 18:2(9Z,12Z)/16:1(7Z)) (cpd30241) in ModelSEED biochemistry

Formed in:
- 4 NADPH + O2 + Oxidizedferredoxin + Digalactosyldiacylglycerol (1-(9Z,12Z)-octadecadienoyl,2-hexadecanoyl, 18:2(9Z,12Z)/16:0) <=> 2 H2O + 4 NADP + Reducedferredoxin + Digalactosyldiacylglycerol (1-(9Z,12Z)-octadecadienoyl,2-(7Z)-hexadecenoyl, 18:2(9Z,12Z)/16:1(7Z)) (rxn34897)
- 4 NADPH + O2 + Oxidizedferredoxin + Digalactosyldiacylglycerol (1-(9Z)-octadecenoyl,2-(7Z)-hexadecenoyl, 18:1(9Z)/16:1(7Z)) <=> 2 H2O + 4 NADP + Reducedferredoxin + Digalactosyldiacylglycerol (1-(9Z,12Z)-octadecadienoyl,2-(7Z)-hexadecenoyl, 18:2(9Z,12Z)/16:1(7Z)) (rxn34926)
Consumed in:
- H2O + Digalactosyldiacylglycerol (1-(9Z,12Z)-octadecadienoyl,2-(7Z)-hexadecenoyl, 18:2(9Z,12Z)/16:1(7Z)) <=> Galactose + Monogalactosyldiacylglycerol (1-(9Z,12Z)-octadecadienoyl,2-(7Z)-hexadecenoyl, 18:2(9Z,12Z)/16:1(7Z)) (rxn34904)
- 4 NADPH + O2 + Oxidizedferredoxin + Digalactosyldiacylglycerol (1-(9Z,12Z)-octadecadienoyl,2-(7Z)-hexadecenoyl, 18:2(9Z,12Z)/16:1(7Z)) <=> 2 H2O + 4 NADP + Reducedferredoxin + Digalactosyldiacylglycerol (1-(9Z,12Z)-octadecadienoyl,2-(7Z,10Z)-hexadecadienoyl, 18:2(9Z,12Z)/16:2(7Z,10Z)) (rxn34929)